MNXR183459: S-adenosyl-L-methionine:tRNA(Phe) (4-demethylwyosine37-C7)-[(3S)-3-amino-3-carboxypropyl]transferase

Reaction: 7-[(3S)-3-Amino-3-carboxypropyl]-4-demethylwyosine in tRNA(Phe) + S-methyl-5'-thioadenosine = 4-Demethylwyosine in tRNA(Phe) + S-adenosyl-L-methionine
Not balanced or not checked.
Compounds:
- 7-[(3S)-3-Amino-3-carboxypropyl]-4-demethylwyosine in tRNA(Phe) (MNXM1100361; seedM:cpd31256)
- S-methyl-5'-thioadenosine (MNXM1101977; chebi:17509), C11H15N5O3S, charge 0, SMILES CSC[C@H]1O[C@@H](N2C=NC3=C2N=CN=C3N)[C@H](O)[C@@H]1O
- 4-Demethylwyosine in tRNA(Phe) (MNXM1100367; seedM:cpd31280)
- S-adenosyl-L-methionine (MNXM1363767; chebi:59789), C15H23N6O5S, charge 1, SMILES C[S+](CC[C@H]([NH3+])C(=O)[O-])C[C@H]1O[C@@H](N2C=NC3=C2N=CN=C3N)[C@H](O)[C@@H]1O
EC numbers: 2.5.1.114 (tRNA(Phe) (4-demethylwyosine(37)-C(7)) aminocarboxypropyltransferase)

The same reaction in each source database:
- ModelSEED rxn40361 (S-adenosyl-L-methionine:tRNA(Phe) (4-demethylwyosine37-C7)-[(3S)-3-amino-3-carboxypropyl]transferase): S-Adenosyl-L-methionine + 4-Demethylwyosine in tRNA(Phe) = H+ + 5-Methylthioadenosine + 7-[(3S)-3-Amino-3-carboxypropyl]-4-demethylwyosine in tRNA(Phe)
